# sn-Glycero-3-phosphocholine + Carboxylate <=> 2-Acyl-sn-glycero-3-phosphocholine + H2O
KEGG reaction R02744

[Equation]
sn-Glycero-3-phosphocholine + Carboxylate <=> 2-Acyl-sn-glycero-3-phosphocholine + H2O

[Compounds]
- H2O (C00001, H2O)
- Carboxylate (C00060, CO2R)
- sn-Glycero-3-phosphocholine (C00670, C8H21NO6P)
- 2-Acyl-sn-glycero-3-phosphocholine (C04233, C9H20NO7PR)

[Substrate-product pairs]
- sn-Glycero-3-phosphocholine / 2-Acyl-sn-glycero-3-phosphocholine (RC00037)
- Carboxylate / 2-Acyl-sn-glycero-3-phosphocholine (RC00094)

[Enzymes]
- lysophospholipase (EC 3.1.1.5)
